Operon: cutA
Organism: Escherichia coli K-12 MG1655
Source: RegulonDB 14.5
Location: 4365018-4365356, reverse strand
Promoter sequences: the transcription start is the capital letter

Genes in order:
1. cutA (b4137): copper binding protein CutA

Transcription units:
- cutA, from promoter cutAp (sigma70), start -36 from cutA, sequence cacgccccgctttctttcccgccgactaacatccttcccccgtccgttgtatagtgacctCtctcttgcggttccatctgt. Strong evidence, PMID 7623667.
